Reaction: 1,2-Diacyl-sn-glycerol(16:1(9Z)/18:3(9Z,12Z,15Z)) + phosphate = 1-9-hexadecenoyl-2-9,12,15-octadecatrienoyl-sn-glycerol-3-phosphate + H2O
Not balanced or not checked.
Compounds:
- 1,2-Diacyl-sn-glycerol(16:1(9Z)/18:3(9Z,12Z,15Z)) (MNXM1091526; biggM:12dgr1619Z183n3)
- phosphate (MNXM9; chebi:43474), HO4P, charge -2, SMILES [H]OP(=O)([O-])[O-]
- 1-9-hexadecenoyl-2-9,12,15-octadecatrienoyl-sn-glycerol-3-phosphate (MNXM1093538; biggM:pa1619Z183n3)
- H2O (WATER; mnx:WATER), H2O, charge 0, SMILES [H]O[H]

The same reaction in each source database:
- BiGG: Phosphate + 1,2-Diacyl-sn-glycerol(16:1(9Z)/18:3(9Z,12Z,15Z)) = H2O H2O + 1-9-hexadecenoyl-2-9,12,15-octadecatrienoyl-sn-glycerol-3-phosphate

Names: Phosphatidate phosphatase(16:1(9Z)/18:3(9Z,12Z,15Z))

Source identifiers: BiGG PAPA_HDE_ALNA_c
MetaNetX MNXR160249
